Pathway figure: Schematic diagram illustrating the canonical insulin signaling pathway
Paper: Insulin Resistance and Other Metabolic Risk Factors. Asma Siddique, et al. Clin Liver Dis. ;15(2):10.1016/j.cld.2011.03.007. PMC3874238, Figure 1

Caption: Schematic diagram illustrating the canonical insulin signaling pathway. The insulin receptor (IR) phosphorylates itself as well as Insulin Receptor Substrate (IRS). PI3 kinase (PI3K) phosphorylates 3-phosphoinositides, which produce binding sites for PIP3 dependent kinase (PDK) and Akt via their PH domains. Akt is phosphorylated by PDK and Mammalian Target Of Rapamycin (mTOR)-Rictor, which lead to active Akt kinase activity and its pleiotropic effects. P denotes key phosphorylation events. Reprinted from: Endocr Rev. 2008 Jun;29(4):381–402. Epub 2008 May 1. © The Endocrine Society; with permission
